Subunit: EIF4A3
Organism: Homo sapiens

Complexes listed under this subunit:
EIF4A3 x4 [PDB; PDB:2hxy]
EIF4A3, CWC22 [PDB; PDB:4c9b]
EIF4A3 x4, CWC27 x4, CWC22 x4 [PDB; PDB:6yvh]
HT_SC_Cluster231: EEF2, EIF4A3, EIF4A1, EIF4A2 [Compleat]
EIF4A3-MLN51 complex: CASC3, EIF4A3 x2 [CORUM, Compleat, PDB; PMID 16923391; PDB:2j0u]